Pathway: L-histidine degradation into L-glutamate
Organism: Bradyrhizobium diazoefficiens (strain JCM 10833 / BCRC 13528 / IAM 13628 / NBRC 14792 / USDA 110)

Class: Amino-acid degradation

Sub-pathway: N-formimidoyl-L-glutamate from L-histidine
Step 1 of 3: Histidine ammonia-lyase, gene hutH (bll6242), UniProt Q89GV3, EC 4.3.1.3
  L-histidine = trans-urocanate + NH4(+) [RHEA:21232]
  Location: Cytoplasm
  Evidence for the pathway: by sequence model
Step 2 of 3: Urocanate hydratase, gene hutU (bll6241), UniProt Q89GV4, EC 4.2.1.49
  4-imidazolone-5-propanoate = trans-urocanate + H2O [RHEA:13101]
  Cofactors: NAD(+)
  Location: Cytoplasm
  Evidence for the pathway: by sequence model
Step 3 of 3: Imidazolonepropionase, gene hutI (bll6243), UniProt Q89GV2, EC 3.5.2.7
  4-imidazolone-5-propanoate + H2O = N-formimidoyl-L-glutamate [RHEA:23660]
  Cofactors: Zn(2+), Fe(3+)
  Location: Cytoplasm
  Function: Catalyzes the hydrolytic cleavage of the carbon-nitrogen bond in imidazolone-5-propanoate to yield N-formimidoyl-L-glutamate. It is the third step in the universal histidine degradation pathway.
  Evidence for the pathway: by sequence model
